Drug: Enloplatin (USAN/INN)
KEGG drug D04001

[Properties]
* Formula: Pt. C7H16N2O. C6H6O4
* Exact mass: 481.1177
* Mol weight: 481.41

[Efficacy]
* Antineoplastic, Cell growth inhibitor

[Targets]
* DNA

[Class]
* Antineoplastic
* DG01679  Platinum compound

[Classification]
* Drug groups > Antineoplastic > DG01679  Platinum compound

[Comment]
* Platinum compound
* DNA alkylator

[Cross-references]
* CAS: 111523-41-2
* PubChem: 47205982
* LigandBox: D04001
